Slug promotes p53 and p21 protein degradation by inducing Mdm2 expression in HCT116 colon cancer cells
Slug promotes p53 and p21 protein degradation by inducing Mdm2 expression in HCT116 colon cancer cells. Jongdoo Kim, et al. Oncol Lett. 2021 Sep;22(3):681. PMC8323001, F5

Schematic model representing the functional relationship between Slug, Mdm2, p53 and p21. Slug increased cellular levels of Mdm2 mRNA and protein. As Mdm2 could stabilize Slug mRNA by binding to it, an amplification loop between Slug and Mdm2 expression appeared to exist (indicated by two-headed arrow). Mdm2 could act on p53 and p21, inducing their degradation. While Mdm2 was not required p53 for p21 degradation, its action on p53 required p21 since the p53/p21 interaction promoted the p53/Mdm2 interaction. This oncogenic situation is indicated by red arrows. Mdm2 could also induce proteolytic cleavage of Slug, which was facilitated by the p53/p21 complex. This tumor-suppressing pathway is indicated by black arrows. This model suggested that Mdm2 could exert dual functions by mediating either the tumor-promoting function of Slug or tumor-suppressing function of the p53/p21 complex; the balance between these two opposing pathways may change depending on the external environment and internal physiology of cells. Slug, zinc finger protein SNAI2.

Automatic matches of the figure's words to Homo sapiens gene names (unchecked): MDM2, SNAI2, CDKN1A, TCEAL1, NSG1, H3P16, TP53, TP63, TP73
